Possible Homo sapiens genes, matched automatically to the figure's text: IKBKG, CHUK, EP300, IKBKE, NFKBIA, PES1, TNF, IRF6

Caption: NF-κB signaling pathway and its regulation by ORFV-encoded proteins ORFV024, ORFV121, and ORFV002. ORFV024 inhibits the phosphorylation of IκB kinases IKKα and IKKβ by targeting steps upstream of the IKK complex. ORFV121 binds to and inhibits the phosphorylation and nuclear translocation of NF-κB-p65. ORFV002 binds to and inhibits the p300-mediated acetylation of NF-κB-p65, likely by disrupting the association of p300 and NF-κB-p65.
Paper: Orf Virus ORFV121 Encodes a Novel Inhibitor of NF-κB That Contributes to Virus Virulence  . D. G. Diel, et al. J Virol. 2011 Mar;85(5):2037-2049. PMC3067802, F9
Pathway figure: NFKB signaling pathway and its regulation by ORFV-encoded proteins ORFV024, ORFV121, and ORFV002
